Caption: (A) State of the art of cellular and molecular mechanisms taking place in HGPS‐VSMCs from animal models and patients (either primary or iPSC‐derived cells). Nuclear structural defects (1), accumulation of progerin (2), transcriptional changes due to chromatin remodeling (3), and increased DNA damage (4) are the “classical” hallmarks of progeric cells. In addition, activation of the NRF2 pathway and oxidative stress are associated with HGPS. (B) New molecular insights from the work published in this issue, demonstrating that the ER stress response and activation of the UPR play major roles in VSMC death and atherosclerosis in mice with VSMC‐restricted progerin expression. Administration of the chemical chaperone tauroursodeoxycholic acid (TUDCA) is sufficient to rescue cell homeostasis, reduce atherosclerosis progression, and improve lifespan.
Paper: Endoplasmic reticulum stress at the crossroads of progeria and atherosclerosis. Elisa Di Pasquale, et al. EMBO Mol Med. 2019 Apr;11(4):e10360. PMC6460347, F1
Pathway figure: Endoplasmic reticulum stress at the crossroads of progeria and atherosclerosis
